Organism: Homo sapiens
Source: DisGeNet, disease

Members (2):
FIP1L1, PDGFRA

Category: Idiopathic Hypereosinophilic Syndrome